MNXR197403: reaction in the MetaNetX namespace

Reaction: 7,12-Decaketide intermediate 1 = Decaketide tricyclic intermediate
Not balanced or not checked.
Compounds:
- 7,12-Decaketide intermediate 1 (MNXM10394; chebi:81682), C20H19O9S*, charge 0, SMILES [*]SC(=O)CC(=O)CC(=O)CC1=CC(O)=CC(O)=C1C(=O)CC(=O)CC(=O)CC(C)=O
- Decaketide tricyclic intermediate (MNXM1368669; chebi:81904), C20H16O8, charge 0, SMILES CC(=O)CC(=O)C1=C(O)C2=C(O)C3=C(O)C=C(O)C=C3C=C2C=C1CC(=O)O

The same reaction in each source database:
- KEGG R09350: 7,12-Decaketide intermediate 1 <=> Decaketide tricyclic intermediate
